UBXN4
Organism: Homo sapiens
Identifier: Q92575
Protein name: UBX domain-containing protein 4

Regulation collected from pathway and interaction resources:
1. ATM (Serine-protein kinase ATM) acts on UBXN4 [SPIKE; PMID 17525332]
2. ATR (Serine/threonine-protein kinase ATR) acts on UBXN4 [SPIKE; PMID 18077418]
3. AR (Androgen receptor) regulates transcription of UBXN4 [HTRIdb; PMID 20610535]
4. Binding partners, no direction known: TOM1L1 [HPRD, SPIKE; PMID 16169070]; UBE4A [HINT, IntAct; PMID 22119785, 33961781]; UBQLN1 [HINT, HuRI, IntAct, Lit-BM-17; PMID 19822669, 25416956, 32296183]; VCP [HINT, IntAct, Lit-BM-17; PMID 18775313, 25078495, 29997244, 35271311, 16968747, 19822669, 26389662]

Intercellular roles and location: intracellular, peripheral, transmembrane